Biosynthesis of gamma-aminobutyric acid (GABA) by polyamine oxidation
Organism: Arabidopsis thaliana. WikiPathways WP4232.
Classified as: gamma-aminobutyric acid metabolic pathway; putrescine metabolic pathway; polyamine metabolic pathway; classic metabolic pathway; amino acid neurotransmitter metabolic pathway

In plants, polyamines are oxidatively deaminated by copper- and flavin-containing odixases (CuAO and PAO) leading to the generation of H2O2 and 4-aminobutanal (ABAL) which can be converted to 4-aminobutyric acid (GABA). A well known neurotransmitter in animals, GABA plays a role in stress response in plants.

Steps of the pathway:
- Spermine is converted to spermidine (catalysed by (PAO2, PAO3, PAO4))
- spermidine is converted to Putrescine (catalysed by (PAO2, PAO3, PAO4))
- Putrescine is converted to ABAL (catalysed by (CuAO3 (AT1G31710), CuAO2 (AT2G42490)))
- ABAL is converted to GABA (catalysed by ALDH10A9)
- GABA leads to GABA
- Putrescine is converted to ABAL (catalysed by CuAO1)
- ABAL is converted to GABA (catalysed by ALDH10A8)

Gene products (8): ALDH10A9, PAO2, PAO3, PAO4, AT1G31710, AT2G42490, ALDH10A8, CuAO1

Small molecules: Putrescine (CHEBI:17148), Spermine (CHEBI:15746), spermidine (CHEBI:57834), ABAL (CHEBI:17769), GABA (CHEBI:16865)

Diagram labels: Cytosol; Peroxisome; Plastid
References:
- Planas-Portell J et al. (2013) Copper-containing amine oxidases contribute to terminal polyamine oxidation in peroxisomes and apoplast of Arabidopsis thaliana. BMC Plant Biol. PMID 23915037
- Zarei A et al. (2016) Arabidopsis aldehyde dehydrogenase 10 family members confer salt tolerance through putrescine-derived 4-aminobutyrate (GABA) production. Sci Rep. PMID 27725774
- Bitrián M et al. (2012) Polyamines under Abiotic Stress: Metabolic Crossroads and Hormonal Crosstalks in Plants. Metabolites. PMID 24957645